Reaction: H+ + NADPH + 4-Methylphenylglyoxal <-> NADP+ + 4-Methylbenzoyl methanol (SABIO-RK)
MetaNetX Reaction: MNXR130043

Homo sapiens: aldehyde reductase (EC 1.1.1.21).
  H+ + 4-Methylphenylglyoxal + NADPH => 4-Methylbenzoyl methanol + NADP+; rate law Sequential ordered Bi Bi; recombinant; pH 7, 25 °C; concentration(NADPH) 0.0001 M, Km(4-Methylphenylglyoxal) 2e-06 M, kcat/Km(4-Methylphenylglyoxal) 1e+06 M^-1 s^-1, kcat 1.983 s^-1